lpgat1, lysophosphatidylglycerol acyltransferase 1 (Danio rerio)
============================================================

Lipid-related gene in the LIPID MAPS Proteome Database (LMP012085). Gene ID 561832. UniProt Q4KMD5.

Synonyms: fc21c12; fj66b10; wu:fc21c12; wu:fj66b10; zgc:112278; si:dkey-30h14.2
GO function: transferase activity, transferring acyl groups (IEA)
Domains: Phospholipid/glycerol acyltransferase